MNXR137504: Elongation-3-for-methoxy-meroacid-1

Reaction: cis-19-cis-37-C58oyl-ACP + 9 CO2 + 9 NADP(+) + 9 ACP + 9 NAD(+) + 9 H2O = 9 NADH + 9 Malonyl-acyl-carrierprotein- + 9 NADPH + cis-19-cis-37-C38oyl-ACP
Not balanced or not checked.
Compounds:
- cis-19-cis-37-C58oyl-ACP (MNXM10973; seedM:cpd16914)
- CO2 (MNXM13; chebi:16526), CO2, charge 0, SMILES O=C=O
- NADP(+) (MNXM5; chebi:58349), C21H25N7O17P3, charge -3, SMILES NC(=O)C1=CC=C[N+]([C@@H]2O[C@H](COP(=O)([O-])OP(=O)([O-])OC[C@H]3O[C@@H](N4C=NC5=C4N=CN=C5N)[C@H](OP(=O)([O-])[O-])[C@@H]3O)[C@@H](O)[C@H]2O)=C1
- ACP (MNXM740696; seedM:cpd11493)
- NAD(+) (MNXM8; chebi:57540), C21H26N7O14P2, charge -1, SMILES NC(=O)C1=CC=C[N+]([C@@H]2O[C@H](COP(=O)([O-])OP(=O)([O-])OC[C@H]3O[C@@H](N4C=NC5=C4N=CN=C5N)[C@H](O)[C@@H]3O)[C@@H](O)[C@H]2O)=C1
- H2O (WATER; mnx:WATER), H2O, charge 0, SMILES [H]O[H]
- NADH (MNXM10; chebi:57945), C21H27N7O14P2, charge -2, SMILES NC(=O)C1=CN([C@@H]2O[C@H](COP(=O)([O-])OP(=O)([O-])OC[C@H]3O[C@@H](N4C=NC5=C4N=CN=C5N)[C@H](O)[C@@H]3O)[C@@H](O)[C@H]2O)C=CC1
- Malonyl-acyl-carrierprotein- (MNXM731940; seedM:cpd11492)
- NADPH (MNXM738702; chebi:57783), C21H26N7O17P3, charge -4, SMILES NC(=O)C1=CN([C@@H]2O[C@H](COP(=O)([O-])OP(=O)([O-])OC[C@H]3O[C@@H](N4C=NC5=C4N=CN=C5N)[C@H](OP(=O)([O-])[O-])[C@@H]3O)[C@@H](O)[C@H]2O)C=CC1
- cis-19-cis-37-C38oyl-ACP (MNXM8425; seedM:cpd16912)

The same reaction in each source database:
- ModelSEED rxn13461 (Elongation-3-for-methoxy-meroacid-1; EL3MMER1): 9 NADH + 9 NADPH + 18 H+ + 9 Malonyl-acyl-carrierprotein- + cis-19-cis-37-C38oyl-ACP = 9 H2O + 9 NAD + 9 NADP + 9 CO2 + 9 ACP + cis-19-cis-37-C58oyl-ACP
